Pathway figure: PCOS–disease subnetwork 1
Paper: Protein–Protein Interaction Network Analysis Reveals Several Diseases Highly Associated with Polycystic Ovarian Syndrome. Balqis Ramly, et al. Int J Mol Sci. 2019 Jun;20(12):2959. PMC6627153, F2
Automatic matches of the figure's words to Homo sapiens gene names (unchecked): RPS25, RPS5, RPS6, RPS16, RPS13, RPS18, RPS9, RPS26, VCAM1, RPS3A, RPS2

Caption: PCOS–disease subnetwork 1. This subnetwork highlights shared proteins and one shared pathway (ribosome biogenesis) between PCOS and migraine. Different coloring of nodes and lines represents PCOS-related proteins (red), shared proteins (orange), PCOS–disease interactions (blue), and protein–pathway interactions (green). Circle nodes refer to PCOS-related proteins, triangle nodes refer to disease, and square nodes refer to pathway.
